Multifaceted Intervention by the Hsp90 Inhibitor Ganetespib (STA-9090) in Cancer Cells with Activated JAK/STAT Signaling
Multifaceted Intervention by the Hsp90 Inhibitor Ganetespib (STA-9090) in Cancer Cells with Activated JAK/STAT Signaling. David A. Proia, et al. PLoS One. 2011;6(4):e18552. PMC3077378, F7

Ganetespib exerts potent antitumor effects through perturbation of multiple signaling cascades, including the JAK/STAT signaling axis and cell cycle mediators. (A) The JAK/STAT pathway is a principal signaling mechanism for a wide array of cytokines and growth factors. Hyperactivation of this pathway, through ligand activated receptor tyrosine kinases (EGFR or FLT3), cytokine receptor mediated activation of JAK2, or activating mutations such as JAK2V617F, is often associated with oncogenesis. Regulation of the cell cycle involves a number of highly coordinated and essential processes, including checkpoint control and detection/repair of genetic damage, critical for correct progression and cell division. (B) Inactivation of Hsp90 by ganetespib results in the proteasome-mediated degradation of the upstream signaling components (indicated in grey) critical for STAT, MAPK and AKT activation, thereby resulting in growth inhibition. In addition, concomitant downregulation of key cell-cycle regulatory genes induced by ganetespib (as shown in ) results in cell cycle arrest in the G1 and G2/M phases of the cell cycle, and subsequent loss of S phase.

Text mining of the figure suggests these Homo sapiens genes: EGFR, FLT3, JAK2, GALE
